Organism: Plasmodium falciparum 3D7
Source: Malaria Parasite Metabolic Pathways (MPMP)

Proteins in the map:
- Bet3: PF3D7_0418500 (trafficking protein particle complex subunit 3, putative)
- Bet5: PF3D7_1405200 (trafficking protein particle complex subunit 1, putative)
- ferlin: PF3D7_1455600 (ferlin, putative)
- GAP: PF3D7_0506700 (GTPase-activating protein, putative); PF3D7_0804900 (GTPase-activating protein, putative); PF3D7_0904000 (GTPase-activating protein, putative); PF3D7_0907200 (GTPase-activating protein, putative); PF3D7_1016200 (Rab3 GTPase-activating protein non-catalytic subunit, putative); PF3D7_1114200 (GTPase-activating protein, putative); PF3D7_1405100 (GTPase-activating protein, putative); PF3D7_1473100 (GTPase-activating protein, putative)
- GDI: PF3D7_1038100 (GDP dissociation inhibitor, putative); PF3D7_1242800 (rab specific GDP dissociation inhibitor)
- GEF: PF3D7_0508500 (nd6 protein, putative)
- Rab (EC 3.6.5.2): PF3D7_0106800 (ras-related protein Rab-5C); PF3D7_0211200 (ras-related protein Rab-5A); PF3D7_0512600 (ras-related protein Rab-1B); PF3D7_0513800 (ras-related protein Rab-1A); PF3D7_0807300 (ras-related protein Rab-18); PF3D7_0903200 (ras-related protein RAB7); PF3D7_1144900 (ras-related protein Rab-6); PF3D7_1231100 (ras-related protein Rab-2); PF3D7_1310600 (ras-related protein Rab-5B secretory complex protein 61 alpha); PF3D7_1320600 (ras-related protein Rab-11A); PF3D7_1340700 (ras-related protein Rab-11B)
- Sly1: PF3D7_1034000 (Sec1 family protein, putative, SLY1); PF3D7_1336700 (parasitophorous vacuolar protein 3, putative)
- SNARE associated Golgi protein: PF3D7_0611000 (SNARE associated Golgi protein, putative); PF3D7_1365700 (SNARE associated Golgi protein, putative)
- TRAPPC2: PF3D7_1332300 (trafficking protein particle complex subunit 2, putative)
- TRAPPC5: PF3D7_1437800 (41-2 protein antigen precursor trafficking protein particle complex subunit 5, putative)
- TRAPPC6a: PF3D7_0618700 (trafficking protein particle complex subunit 6A, putative)
- Trs23: PF3D7_0310700 (trafficking protein particle complex subunit 4, putative)
- t-SNARE: PF3D7_0210700 (syntaxin, Qa-SNARE family); PF3D7_0530100 (SNARE protein, putative); PF3D7_1011200 (bet1-like protein, putative); PF3D7_1104100 (syntaxin, Qa-SNARE family); PF3D7_1210100 (syntaxin, Qa-SNARE family); PF3D7_1243000 (syntaxin-16, putative); PF3D7_1320500 (SNARE protein, putative); PF3D7_1326800 (syntaxin, Qa-SNARE family); PF3D7_1332000 (syntaxin, Qa-SNARE family); PF3D7_1432000 (syntaxin, Qa-SNARE family); PF3D7_1448600 (SNARE protein, putative); PF3D7_1452500 (syntaxin-6, putative); PF3D7_1456200 (conserved Plasmodium protein, unknown function)
- v-SNARE: PF3D7_0314100 (vesicle transport v-SNARE protein, putative); PF3D7_0320100 (protein transport protein SEC22); PF3D7_0700200 (PIR protein rifin); PF3D7_0826600 (SNARE protein, putative); PF3D7_0910600 (SNARE protein); PF3D7_1111300 (protein transport protein BOS1, putative); PF3D7_1236000 (vesicle transport v-SNARE protein VTI1, putative); PF3D7_1303200 (SNARE protein, putative); PF3D7_1324700 (SNARE protein, putative); PF3D7_1448600 (SNARE protein, putative)
- Yip1: PF3D7_1472100 (protein transport protein YIP1, putative)

Pathway name: The rab switch and its circuitry

Category: Physiology > Intracellular traffic
